2-undecylpyrrole (cpd33867) in ModelSEED biochemistry

formula C15H27N, charge 0, mass 221.385; SMILES CCCCCCCCCCCc1ccc[nH]1; InChIKey LIZHBNXWXKXCEF-UHFFFAOYSA-N

Synonyms: 2-undecyl-1H-pyrrole

MetaCyc CPD-17026

Consumed in:
- ATP + 2-undecylpyrrole + 4-methoxy-2,2'-bipyrrole-5-carbaldehyde <=> ADP + Phosphate + H+ + undecylprodigiosin (rxn42311, EC 6.4.1.-)
- H2O + NAD-P-OR-NOP + 2-undecylpyrrole <=> H+ + NADH-P-OR-NOP + 5-undecyl-1,2-dihydropyrrol-3-one (rxn60353)